A biochemical reaction

## Equation
5-Hydroxyisourate + H2O <=> 5-Hydroxy-2-oxo-4-ureido-2,5-dihydro-1H-imidazole-5-carboxylate

## Compounds
H2O (C00001, H2O)
5-Hydroxyisourate (C11821, C5H4N4O4)
5-Hydroxy-2-oxo-4-ureido-2,5-dihydro-1H-imidazole-5-carboxylate (C12248, C5H6N4O5)

## Substrate-product pairs
5-Hydroxyisourate / 5-Hydroxy-2-oxo-4-ureido-2,5-dihydro-1H-imidazole-5-carboxylate (RC03393)

## Pathways
Purine metabolism (map00230)
Metabolic pathways (map01100)
Microbial metabolism in diverse environments (map01120)

## Modules
Purine degradation, xanthine => urea (M00546)

This reaction is 5-hydroxyisourate amidohydrolase.
KEGG reaction R06601

## Enzymes
hydroxyisourate hydrolase (EC 3.5.2.17)

## Orthologs
5-hydroxyisourate hydrolase (uraH, pucM, K07127): E. coli hiuH
5-hydroxyisourate hydrolase / 2-oxo-4-hydroxy-4-carboxy-5-ureidoimidazoline decarboxylase (TTHL, K13484): Arabidopsis TTL
hydroxyisourate hydrolase (HIUH, K19964)

## Cross-references
RHEA: 23739
